An enzyme

Reaction:
* 2 3-phospho-D-glycerate + 2 H+ = D-ribulose 1,5-bisphosphate + CO2 + H2O

Reactions in KEGG:
* D-Ribulose 1,5-bisphosphate + Oxygen <=> 3-Phospho-D-glycerate + 2-Phosphoglycolate (R03140)
* D-Ribulose 1,5-bisphosphate + CO2 + H2O <=> 2 3-Phospho-D-glycerate (R00024)

Substrates:
* 3-phospho-D-glycerate; H+

Products:
* D-ribulose 1,5-bisphosphate; CO2; H2O

Pathways:
* Glyoxylate and dicarboxylate metabolism (map00630)
* Carbon fixation in photosynthetic organisms (map00710)
* Metabolic pathways (map01100)
* Biosynthesis of secondary metabolites (map01110)
* Microbial metabolism in diverse environments (map01120)

The enzyme described above: ribulose-bisphosphate carboxylase
EC 4.1.1.39
Class: Lyases > Carbon-carbon lyases > Carboxy-lyases
Systematic name: 3-phospho-D-glycerate carboxy-lyase (dimerizing; D-ribulose-1,5-bisphosphate-forming)
Also called: D-ribulose 1,5-diphosphate carboxylase; D-ribulose-1,5-bisphosphate carboxylase; RuBP carboxylase; carboxydismutase; diphosphoribulose carboxylase; ribulose 1,5-bisphosphate carboxylase; ribulose 1,5-bisphosphate carboxylase/oxygenase; ribulose 1,5-diphosphate carboxylase; ribulose 1,5-diphosphate carboxylase/oxygenase; ribulose bisphosphate carboxylase/oxygenase; ribulose diphosphate carboxylase; ribulose diphosphate carboxylase/oxygenase; rubisco; 3-phospho-D-glycerate carboxy-lyase (dimerizing)

Comment:
* Will utilize O2 instead of CO2, forming 3-phospho-D-glycerate and 2-phosphoglycolate.

Orthologs:
* ribulose-bisphosphate carboxylase large chain (rbcL, cbbL, K01601): Arabidopsis rbcL
* ribulose-bisphosphate carboxylase small chain (rbcS, cbbS, K01602): Arabidopsis RBCS1A, RBCS3B, RBCS2B, RBCS1B

History:
* EC 4.1.1.39 created 1965, modified 2001, modified 2003

References:
* Bowes G et al. Phosphoglycolate production catalyzed by ribulose diphosphate carboxylase. Biochem Biophys Res Commun 45:716-22 (1971) PMID:4331471
* Wishnick M et al. The presence of tightly bound copper in ribulose diphosphate carboxylase from spinach. J Biol Chem 244:5761-3 (1969) PMID:4310607
